Ortholog: Fe-S cluster assembly protein SufA
KEGG ortholog K05997
Symbol: sufA

[Functional classification]
KEGG Orthology (KO) > Not Included in Pathway or Brite > Poorly characterized > General function prediction only

[Genes in model organisms]
Escherichia coli K-12 MG1655: sufA

[Cross-references]
COG: COG0316
